Organism: Homo sapiens
Modification: ubiquitination

Substrates and sites (the sources may list a subunit or partner of the modifying enzyme):
1. MAP4K3: Lys650 [SIGNOR; PMID 34610951]

Enzyme: MKRN4P
Protein name: Putative E3 ubiquitin-protein ligase makorin-4